A human disease entry

Genes:
TBC1D24 (TBC1 domain family member 24)

This disease is Rolandic epilepsy with paroxysmal exercise-induced dystonia and writer's cramp.
KEGG disease H02939
Category: Nervous system disease

Rolandic epilepsy with paroxysmal exercise-induced dystonia and writer's cramp (EPRPDC)  is an autosomal recessive neurologic disorder. It has been reported that mutations in TBC1D24 cause EPRPDC. It is suggested that TBC1D24 controls protein homeostasis at synapses, and disrupting the function of TBC1D24 results in severe synaptic defects and epileptic seizures.

Classification:
Human diseases in ICD-11 classification > 08 Diseases of the nervous system > Epilepsy or seizures > 8A61  Genetic or presumed genetic syndromes primarily expressed as epilepsy

Cross-references:
ICD-11: 8A61.2Y
MeSH: C535499
OMIM: 608105

References:
Guerrini R et al. Autosomal recessive rolandic epilepsy with paroxysmal exercise-induced dystonia and writer's cramp: delineation of the syndrome and gene mapping to chromosome  16p12-11.2.
Luthy K et al. TBC1D24-TLDc-related epilepsy exercise-induced dystonia: rescue by antioxidants in a disease model. Brain 142:2319-2335 (2019) doi:10.1093/brain/awz175
